Innate immune antimicrobial pathways are conserved in arthropods
Emerging Mechanisms of Insulin-Mediated Antiviral Immunity in Drosophila melanogaster. Chasity E. Trammell, et al. Front Immunol. 2019;10:2973. PMC6934001, F2

Innate immune antimicrobial pathways are conserved in arthropods. Insects utilize RNAi (A), STING-mediated immunity (B), and JAK/STAT signaling (D) in order to effectively respond to various arboviruses at different stages of infection. The IIS pathway (C) is an important mediator in host immunity as it regulates which immune responses are active or suppressed. During times of starvation, RNAi is more active while the bloodmeal provides the needed insulin to suppress RNAi and activate JAK/STAT. STING-mediated immunity has not yet been directly linked to IIS but may be affected by broader nutritional signaling. Each of these pathways, to varying degrees, are conserved in fly, mosquito, and human systems with different efficiencies in responding to viral infection.

Text mining of the figure suggests these Drosophila melanogaster genes: Pvr, chico, Sting, AGO2, fax, r2d2, vir-1, TotM
